Compound: N-Methylmyosmine
KEGG compound C21154
Also called: 3-(4,5-Dihydro-1-methyl-1H-pyrrol-2-yl)pyridine; 3-(1-Methyl-4,5-dihydro-1H-pyrrol-2-yl)pyridine

Properties:
* Formula: C10H12N2
* Exact mass: 160.1000
* Mol weight: 160.22

Reactions:
* Nicotine + 2 Ferricytochrome c <=> N-Methylmyosmine + 2 Ferrocytochrome c + 2 H+ (R11175, EC 1.4.2.2, 1.5.3.-)
* N-Methylmyosmine + H2O <=> Pseudooxynicotine (R11176)

Pathways:
* Nicotinate and nicotinamide metabolism (map00760)
* Metabolic pathways (map01100)
* Microbial metabolism in diverse environments (map01120)

Modules:
* Nicotine degradation, pyrrolidine pathway, nicotine => succinate semialdehyde (M00811)

Cross-references:
* CAS: 525-74-6
* PubChem: 313369414
* ChEBI: 190393
* PDB-CCD: TXU[PDBj]
